MNXR207202: reaction in the MetaNetX namespace

Reaction: L-citrulline (MNXM1582139) [side 1] + Na(+) (MNXM27) [side 2] + L-homoserine (MNXM353) [side 2] = L-citrulline (MNXM1582139) [side 2] + Na(+) (MNXM27) [side 1] + L-homoserine (MNXM353) [side 1]
Mass and charge balanced. Transport between compartments.
Compounds:
- L-citrulline (MNXM1582139; vmhM:citr_L), C6H13N3O3, charge 0, SMILES NC(=O)NCCC[C@H]([NH3+])C(=O)[O-]
- Na(+) (MNXM27; chebi:29101), Na, charge 1, SMILES [Na+]
- L-homoserine (MNXM353; chebi:57476), C4H9NO3, charge 0, SMILES [NH3+][C@@H](CCO)C(=O)[O-]

The same reaction in each source database:
- VMH r1986: Sodium [extracellular] + L-citrulline [cytosol] + L-homoserine [extracellular] => Sodium [cytosol] + L-homoserine [cytosol] + L-citrulline [extracellular]
